A drug

## Properties
- Formula: C3448H5264N920O1058S42
- Exact mass: 77829.4657
- Mol weight: 77879.04
- Type: Peptide
- Sequence: ILGRSETQEC LFFNANWEKD RTNQTGVEPC YGDKDKRRHC FATWKNISGS IEIVKQGCWL DDINCYDRTD CVEKKDSPEV YFCCCEGNMC NEKFSYFPEM EVTQPTSNPV TPKPPTGGGT HTCPPCPAPE LLGGPSVFLF PPKPKDTLMI SRTPEVTCVV VDVSHEDPEV KFNWYVDGVE VHNAKTKPRE EQYNSTYRVV SVLTVLHQDW LNGKEYKCKV SNKALPVPIE KTISKAKGQP REPQVYTLPP SREEMTKNQV SLTCLVKGFY PSDIAVEWES NGQPENNYKT TPPVLDSDGS FFLYSKLTVD KSRWQQGNVF SCSVMHEALH NHYTQKSLSL SPGK (Disulfide bridge: 10-40, 30-58, 65-84, 71-83, 85-90, 158-218, 264-322, 123-123', 126-126')

## Efficacy
- Anti-anemic, Bone anabolic, Activin signaling inhibitor

## Diseases
- Pulmonary arterial hypertension

## Targets
- ACVR2A

## Pathways of the targets
- Cytokine-cytokine receptor interaction (hsa04060)
- TGF-beta signaling pathway (hsa04350)
- Signaling pathways regulating pluripotency of stem cells (hsa04550)
- Fluid shear stress and atherosclerosis (hsa05418)

The drug described above: Sotatercept (USAN/INN)
KEGG drug D09670
Also called: Sotatercept (genetical recombination) (JAN); sotatercept-csrk; Winrevair (TN); Airwin (TN)

## Classification
- Anatomical Therapeutic Chemical (ATC) classification > C CARDIOVASCULAR SYSTEM > C02 ANTIHYPERTENSIVES > C02K OTHER ANTIHYPERTENSIVES > C02KX Antihypertensives for pulmonary arterial hypertension > C02KX06 Sotatercept
- USP drug classification > Respiratory Tract/Pulmonary Agents > Pulmonary Antihypertensives > Activin A Receptor IIA Ligands > Sotatercept
- Therapeutic category of drugs in Japan > 2  Agents affecting individual organs > 21  Cardiovascular agents > 219  Miscellaneous > 2190  Miscellaneous
- Target-based classification of drugs > Protein kinases > Receptor serine/threonine kinases (RSTK) > TGFBR2 family > ACVR2A
- New drug approvals in the USA [br08319.html] > New molecular entities and new therapeutic biological products
- New drug approvals in Europe [br08329.html] > European public assessment reports (EPAR) authorised medicine
- New drug approvals in Japan [br08318.html] > Drugs with new active ingredients
- New drug approvals in the USA, Europe and Japan [br08328.html] > Approval dates by FDA, EMA and PMDA

## Comment
- Fusion protein (extracellular domain of the activin receptor 2A and Fc of IgG1)
- Red cell maturation agent for the treatment of anemia, and bone anabolic agent for the treatment of cancer-related bone loss
- Therapeutic category: 2190
- ATC code: C02KX06
- Product: D09670<JP/US>

## Cross-references
- CAS: 1001080-50-7
- PubChem: 124490410
